Organism: Homo sapiens
Category: Metabolite Pathway / Metabolic

## Summary
Phenylbutazone is a drug that is not metabolized by the human body as determined by current research and biotransformer analysis. Phenylbutazone passes through the liver and is then excreted from the body mainly through the kidney.

## Proteins
Solute carrier organic anion transporter family member 1B1 (SLCO1B1, Q9Y6L6)

## Compounds and other labels in the diagram
Liver; Phenylbutazone

## References
PMID 29126136, PMID 10358072, PMID 10601278, PMID 10644574

Pathway: Phenylbutazone Drug Metabolism (SMP0130927, PW132595)